Reaction: 1,2-Diacyl-sn-glycerol (1,2-di-(9Z)-octadecenoyl, 18:1(9Z)/18:1(9Z)) + phosphate = 1,2-di-(9Z)-octadecenoyl-sn-glycerol 3-phosphate + H2O
Not balanced or not checked.

The same reaction in each source database:
- BiGG: Phosphate + 1,2-Diacyl-sn-glycerol (1,2-di-(9Z)-octadecenoyl, 18:1(9Z)/18:1(9Z)) = H2O H2O + 1,2-di-(9Z)-octadecenoyl-sn-glycerol 3-phosphate
- BiGG: 1,2-Diacyl-sn-glycerol (1,2-di-(9Z)-octadecenoyl, 18:1(9Z)/18:1(9Z)) + Phosphate = H2O H2O + 1,2-di-(9Z)-octadecenoyl-sn-glycerol 3-phosphate
- ModelSEED: H2O + 1,2-di-(9Z)-octadecenoyl-sn-glycerol 3-phosphate = Phosphate + 1,2-Diacyl-sn-glycerol (1,2-di-(9Z)-octadecenoyl, 18:1(9Z)/18:1(9Z))

Names: Phosphatidate phosphatase (18:1(9Z)/18:1(9Z)); Phosphatidate phosphatase (18:1(9Z)/18:1(9Z)), chloroplast; phosphatidate phosphatase (18:1(9Z)/18:1(9Z)); R_PAPA1819Z1819Z; phosphatidate phosphatase (18:1(9Z)/18:1(9Z)), chloroplast; R_PAPA1819Z1819Zh

Source identifiers: BiGG PAPA1819Z1819Z, BiGG PAPA1819Z1819Zh, ModelSEED rxn35009, ModelSEED rxn35010
MetaNetX MNXR102362
